Mitochondrial fatty acid beta-oxidation: steps and enzymes across species

Class: Lipid metabolism. Curated in 13 organisms.

Members:
- Medium-chain specific acyl-CoA dehydrogenase, mitochondrial (EC 1.3.8.7), 8 proteins: a medium-chain 2,3-saturated fatty acyl-CoA + oxidized [electron-transfer flavoprotein] + H(+) = a medium-chain (2E)-enoyl-CoA + reduced [electron-transfer flavoprotein]; pentanoyl-CoA + oxidized [electron-transfer flavoprotein] + H(+) = (2E)-pentenoyl-CoA + reduced [electron-transfer flavoprotein]; hexanoyl-CoA + oxidized [electron-transfer flavoprotein] + H(+) = (2E)-hexenoyl-CoA + reduced [electron-transfer flavoprotein]; octanoyl-CoA + oxidized [electron-transfer flavoprotein] + H(+) = (2E)-octenoyl-CoA + reduced [electron-transfer flavoprotein]; decanoyl-CoA + oxidized [electron-transfer flavoprotein] + H(+) = (2E)-decenoyl-CoA + reduced [electron-transfer flavoprotein]; dodecanoyl-CoA + oxidized [electron-transfer flavoprotein] + H(+) = (2E)-dodecenoyl-CoA + reduced [electron-transfer flavoprotein]; tetradecanoyl-CoA + oxidized [electron-transfer flavoprotein] + H(+) = (2E)-tetradecenoyl-CoA + reduced [electron-transfer flavoprotein]; oxidized [electron-transfer flavoprotein] + hexadecanoyl-CoA + H(+) = (2E)-hexadecenoyl-CoA + reduced [electron-transfer flavoprotein]
- Short-chain specific acyl-CoA dehydrogenase, mitochondrial (EC 1.3.8.1), 6 proteins: a short-chain 2,3-saturated fatty acyl-CoA + oxidized [electron-transfer flavoprotein] + H(+) = a short-chain (2E)-enoyl-CoA + reduced [electron-transfer flavoprotein]; butanoyl-CoA + oxidized [electron-transfer flavoprotein] + H(+) = (2E)-butenoyl-CoA + reduced [electron-transfer flavoprotein]; pentanoyl-CoA + oxidized [electron-transfer flavoprotein] + H(+) = (2E)-pentenoyl-CoA + reduced [electron-transfer flavoprotein]; hexanoyl-CoA + oxidized [electron-transfer flavoprotein] + H(+) = (2E)-hexenoyl-CoA + reduced [electron-transfer flavoprotein]
- (3R)-3-hydroxyacyl-CoA dehydrogenase (EC 1.1.1.n12, 1.1.1.62, 1.1.1.239), 5 proteins: a (3R)-3-hydroxyacyl-CoA + NAD(+) = a 3-oxoacyl-CoA + NADH + H(+); 17beta-estradiol + NAD(+) = estrone + NADH + H(+); testosterone + NAD(+) = androst-4-ene-3,17-dione + NADH + H(+); 17beta-hydroxy-5alpha-androstan-3-one + NAD(+) = 5alpha-androstan-3,17-dione + NADH + H(+)
- Long-chain specific acyl-CoA dehydrogenase, mitochondrial (EC 1.3.8.8, 1.3.8.7), 5 proteins: a long-chain 2,3-saturated fatty acyl-CoA + oxidized [electron-transfer flavoprotein] + H(+) = a long-chain (2E)-enoyl-CoA + reduced [electron-transfer flavoprotein]; a medium-chain 2,3-saturated fatty acyl-CoA + oxidized [electron-transfer flavoprotein] + H(+) = a medium-chain (2E)-enoyl-CoA + reduced [electron-transfer flavoprotein]; docosanoyl-CoA + oxidized [electron-transfer flavoprotein] + H(+) = (2E)-docosenoyl-CoA + reduced [electron-transfer flavoprotein]; eicosanoyl-CoA + oxidized [electron-transfer flavoprotein] + H(+) = (2E)-eicosenoyl-CoA + reduced [electron-transfer flavoprotein]; octadecanoyl-CoA + oxidized [electron-transfer flavoprotein] + H(+) = (2E)-octadecenoyl-CoA + reduced [electron-transfer flavoprotein]; oxidized [electron-transfer flavoprotein] + hexadecanoyl-CoA + H(+) = (2E)-hexadecenoyl-CoA + reduced [electron-transfer flavoprotein]; tetradecanoyl-CoA + oxidized [electron-transfer flavoprotein] + H(+) = (2E)-tetradecenoyl-CoA + reduced [electron-transfer flavoprotein]; dodecanoyl-CoA + oxidized [electron-transfer flavoprotein] + H(+) = (2E)-dodecenoyl-CoA + reduced [electron-transfer flavoprotein]; decanoyl-CoA + oxidized [electron-transfer flavoprotein] + H(+) = (2E)-decenoyl-CoA + reduced [electron-transfer flavoprotein]; octanoyl-CoA + oxidized [electron-transfer flavoprotein] + H(+) = (2E)-octenoyl-CoA + reduced [electron-transfer flavoprotein]; hexanoyl-CoA + oxidized [electron-transfer flavoprotein] + H(+) = (2E)-hexenoyl-CoA + reduced [electron-transfer flavoprotein]; (5E)-tetradecenoyl-CoA + oxidized [electron-transfer flavoprotein] + H(+) = (2E,5E)-tetradecadienoyl-CoA + reduced [electron-transfer flavoprotein]; (11Z)-octadecenoyl-CoA + oxidized [electron-transfer flavoprotein] + H(+) = (2E,11Z)-octadecadienoyl-CoA + reduced [electron-transfer flavoprotein]; (9Z)-hexadecenoyl-CoA + oxidized [electron-transfer flavoprotein] + H(+) = (2E,9Z)-hexadecadienoyl-CoA + reduced [electron-transfer flavoprotein]; (7Z)-tetradecenoyl-CoA + oxidized [electron-transfer flavoprotein] + H(+) = (2E,7Z)-tetradecadienoyl-CoA + reduced [electron-transfer flavoprotein]; (5Z)-dodecenoyl-CoA + oxidized [electron-transfer flavoprotein] + H(+) = (2E,5Z)-dodecadienoyl-CoA + reduced [electron-transfer flavoprotein]; (13Z)-docosenoyl-CoA + oxidized [electron-transfer flavoprotein] + H(+) = (2E,13Z)-docosadienoyl-CoA + reduced [electron-transfer flavoprotein]; (11Z)-eicosenoyl-CoA + oxidized [electron-transfer flavoprotein] + H(+) = (2E,11Z)-eicosadienoyl-CoA + reduced [electron-transfer flavoprotein]; oxidized [electron-transfer flavoprotein] + (9Z)-octadecenoyl-CoA + H(+) = (2E,9Z)-octadecadienoyl-CoA + reduced [electron-transfer flavoprotein]; (7Z)-hexadecenoyl-CoA + oxidized [electron-transfer flavoprotein] + H(+) = (2E,7Z)-hexadecadienoyl-CoA + reduced [electron-transfer flavoprotein]; (5Z)-tetradecenoyl-CoA + oxidized [electron-transfer flavoprotein] + H(+) = (2E,5Z)-tetradecadienoyl-CoA + reduced [electron-transfer flavoprotein]; (6Z)-hexadecenoyl-CoA + oxidized [electron-transfer flavoprotein] + H(+) = (2E,6Z)-hexadecadienoyl-CoA + reduced [electron-transfer flavoprotein]; (4Z)-tetradecenoyl-CoA + oxidized [electron-transfer flavoprotein] + H(+) = (2E,4Z)-tetradecadienoyl-CoA + reduced [electron-transfer flavoprotein]; (6Z)-octadecenoyl-CoA + oxidized [electron-transfer flavoprotein] + H(+) = (2E,6Z)-octadecadienoyl-CoA + reduced [electron-transfer flavoprotein]; (4Z)-hexadecenoyl-CoA + oxidized [electron-transfer flavoprotein] + H(+) = (2E,4Z)-hexadecadienoyl-CoA + reduced [electron-transfer flavoprotein]; (11Z)-docosenoyl-CoA(4-) + oxidized [electron-transfer flavoprotein] + H(+) = (2E,11Z)-docosadienoyl-CoA + reduced [electron-transfer flavoprotein]; (9Z)-eicosenoyl-CoA + oxidized [electron-transfer flavoprotein] + H(+) = (2E,9Z)-eicosadienoyl-CoA + reduced [electron-transfer flavoprotein]; (7Z)-octadecenoyl-CoA + oxidized [electron-transfer flavoprotein] + H(+) = (2E,7Z)-octadecadienoyl-CoA + reduced [electron-transfer flavoprotein]; (5Z)-hexadecenoyl-CoA + oxidized [electron-transfer flavoprotein] + H(+) = (2E,5Z)-hexadecadienoyl-CoA + reduced [electron-transfer flavoprotein]; (9Z,12Z)-octadecadienoyl-CoA + oxidized [electron-transfer flavoprotein] + H(+) = (2E,9Z,12Z)-octadecatrienoyl-CoA + reduced [electron-transfer flavoprotein]; (7Z,10Z)-hexadecadienoyl-CoA + oxidized [electron-transfer flavoprotein] + H(+) = (2E,7Z,10Z)-hexadecatrienoyl-CoA + reduced [electron-transfer flavoprotein]; (5Z,8Z)-tetradecadienoyl-CoA + oxidized [electron-transfer flavoprotein] + H(+) = (2E,5Z,8Z)-tetradecatrienoyl-CoA + reduced [electron-transfer flavoprotein]; (6Z)-dodecenoyl-CoA + oxidized [electron-transfer flavoprotein] + H(+) = (2E,6Z)-dodecadienoyl-CoA + reduced [electron-transfer flavoprotein]; (4Z)-decenoyl-CoA(4-) + oxidized [electron-transfer flavoprotein] + H(+) = (2E,4Z)-decadienoyl-CoA + reduced [electron-transfer flavoprotein]; (9Z,12Z,15Z)-octadecatrienoyl-CoA + oxidized [electron-transfer flavoprotein] + H(+) = (2E,9Z,12Z,15Z)-octadecatetraenoyl-CoA + reduced [electron-transfer flavoprotein]; (7Z,10Z,13Z)-hexadecatrienoyl-CoA + oxidized [electron-transfer flavoprotein] + H(+) = (2E,7Z,10Z,13Z)-hexadecatetraenoyl-CoA + reduced [electron-transfer flavoprotein]; (5Z,8Z,11Z)-tetradecatrienoyl-CoA + oxidized [electron-transfer flavoprotein] + H(+) = (2E,5Z,8Z,11Z)-tetradecatetraenoyl-CoA + reduced [electron-transfer flavoprotein]; (6Z,9Z)-dodecadienoyl-CoA + oxidized [electron-transfer flavoprotein] + H(+) = (2E,6Z,9Z)-dodecatrienoyl-CoA + reduced [electron-transfer flavoprotein]; (4Z,7Z)-decadienoyl-CoA + oxidized [electron-transfer flavoprotein] + H(+) = (2E,4Z,7Z)-decatrienoyl-CoA + reduced [electron-transfer flavoprotein]; (6Z,9Z,12Z)-octadecatrienoyl-CoA + oxidized [electron-transfer flavoprotein] + H(+) = (2E,6Z,9Z,12Z)-octadecatetraenoyl-CoA + reduced [electron-transfer flavoprotein]; (4Z,7Z,10Z)-hexadecatrienoyl-CoA + oxidized [electron-transfer flavoprotein] + H(+) = (2E,4Z,7Z,10Z)-hexadecatetraenoyl-CoA + reduced [electron-transfer flavoprotein]; (6Z,9Z,12Z,15Z)-octadecatetraenoyl-CoA + oxidized [electron-transfer flavoprotein] + H(+) = (2E,6Z,9Z,12Z,15Z)-octadecapentaenoyl-CoA + reduced [electron-transfer flavoprotein]; (4Z,7Z,10Z,13Z)-hexadecatetraenoyl-CoA + oxidized [electron-transfer flavoprotein] + H(+) = (2E,4Z,7Z,10Z,13Z)-hexadecapentaenoyl-CoA + reduced [electron-transfer flavoprotein]
- Short/branched chain specific acyl-CoA dehydrogenase, mitochondrial (EC 1.3.8.1, 1.3.8.5), 5 proteins: a short-chain 2,3-saturated fatty acyl-CoA + oxidized [electron-transfer flavoprotein] + H(+) = a short-chain (2E)-enoyl-CoA + reduced [electron-transfer flavoprotein]; 2-methylbutanoyl-CoA + oxidized [electron-transfer flavoprotein] + H(+) = (2E)-2-methylbut-2-enoyl-CoA + reduced [electron-transfer flavoprotein]; (2S)-2-methylbutanoyl-CoA + oxidized [electron-transfer flavoprotein] + H(+) = (2E)-2-methylbut-2-enoyl-CoA + reduced [electron-transfer flavoprotein]; (2R)-2-methylbutanoyl-CoA + oxidized [electron-transfer flavoprotein] + H(+) = ethylacryloyl-CoA + reduced [electron-transfer flavoprotein]; 2-methylpropanoyl-CoA + oxidized [electron-transfer flavoprotein] + H(+) = 2-methylpropenoyl-CoA + reduced [electron-transfer flavoprotein]; valproyl-CoA + oxidized [electron-transfer flavoprotein] + H(+) = (2E)-2-propylpent-2-enoyl-CoA + reduced [electron-transfer flavoprotein]; butanoyl-CoA + oxidized [electron-transfer flavoprotein] + H(+) = (2E)-butenoyl-CoA + reduced [electron-transfer flavoprotein]; hexanoyl-CoA + oxidized [electron-transfer flavoprotein] + H(+) = (2E)-hexenoyl-CoA + reduced [electron-transfer flavoprotein]
- Very long-chain specific acyl-CoA dehydrogenase, mitochondrial (EC 1.3.8.9, 1.3.8.8), 4 proteins: a long-chain 2,3-saturated fatty acyl-CoA + oxidized [electron-transfer flavoprotein] + H(+) = a long-chain (2E)-enoyl-CoA + reduced [electron-transfer flavoprotein]; a very-long-chain 2,3-saturated fatty acyl-CoA + oxidized [electron-transfer flavoprotein] + H(+) = a very-long-chain (2E)-enoyl-CoA + reduced [electron-transfer flavoprotein]; tetracosanoyl-CoA + oxidized [electron-transfer flavoprotein] + H(+) = (2E)-tetracosenoyl-CoA + reduced [electron-transfer flavoprotein]; docosanoyl-CoA + oxidized [electron-transfer flavoprotein] + H(+) = (2E)-docosenoyl-CoA + reduced [electron-transfer flavoprotein]; eicosanoyl-CoA + oxidized [electron-transfer flavoprotein] + H(+) = (2E)-eicosenoyl-CoA + reduced [electron-transfer flavoprotein]; octadecanoyl-CoA + oxidized [electron-transfer flavoprotein] + H(+) = (2E)-octadecenoyl-CoA + reduced [electron-transfer flavoprotein]; oxidized [electron-transfer flavoprotein] + hexadecanoyl-CoA + H(+) = (2E)-hexadecenoyl-CoA + reduced [electron-transfer flavoprotein]; tetradecanoyl-CoA + oxidized [electron-transfer flavoprotein] + H(+) = (2E)-tetradecenoyl-CoA + reduced [electron-transfer flavoprotein]; dodecanoyl-CoA + oxidized [electron-transfer flavoprotein] + H(+) = (2E)-dodecenoyl-CoA + reduced [electron-transfer flavoprotein]; (13Z)-docosenoyl-CoA + oxidized [electron-transfer flavoprotein] + H(+) = (2E,13Z)-docosadienoyl-CoA + reduced [electron-transfer flavoprotein]; (11Z)-eicosenoyl-CoA + oxidized [electron-transfer flavoprotein] + H(+) = (2E,11Z)-eicosadienoyl-CoA + reduced [electron-transfer flavoprotein]; oxidized [electron-transfer flavoprotein] + (9Z)-octadecenoyl-CoA + H(+) = (2E,9Z)-octadecadienoyl-CoA + reduced [electron-transfer flavoprotein]; (7Z)-hexadecenoyl-CoA + oxidized [electron-transfer flavoprotein] + H(+) = (2E,7Z)-hexadecadienoyl-CoA + reduced [electron-transfer flavoprotein]; (5Z)-tetradecenoyl-CoA + oxidized [electron-transfer flavoprotein] + H(+) = (2E,5Z)-tetradecadienoyl-CoA + reduced [electron-transfer flavoprotein]; (11Z)-octadecenoyl-CoA + oxidized [electron-transfer flavoprotein] + H(+) = (2E,11Z)-octadecadienoyl-CoA + reduced [electron-transfer flavoprotein]; (9Z)-hexadecenoyl-CoA + oxidized [electron-transfer flavoprotein] + H(+) = (2E,9Z)-hexadecadienoyl-CoA + reduced [electron-transfer flavoprotein]; (7Z)-tetradecenoyl-CoA + oxidized [electron-transfer flavoprotein] + H(+) = (2E,7Z)-tetradecadienoyl-CoA + reduced [electron-transfer flavoprotein]; (5Z)-dodecenoyl-CoA + oxidized [electron-transfer flavoprotein] + H(+) = (2E,5Z)-dodecadienoyl-CoA + reduced [electron-transfer flavoprotein]; (6Z)-hexadecenoyl-CoA + oxidized [electron-transfer flavoprotein] + H(+) = (2E,6Z)-hexadecadienoyl-CoA + reduced [electron-transfer flavoprotein]; (4Z)-tetradecenoyl-CoA + oxidized [electron-transfer flavoprotein] + H(+) = (2E,4Z)-tetradecadienoyl-CoA + reduced [electron-transfer flavoprotein]; (6Z)-octadecenoyl-CoA + oxidized [electron-transfer flavoprotein] + H(+) = (2E,6Z)-octadecadienoyl-CoA + reduced [electron-transfer flavoprotein]; (4Z)-hexadecenoyl-CoA + oxidized [electron-transfer flavoprotein] + H(+) = (2E,4Z)-hexadecadienoyl-CoA + reduced [electron-transfer flavoprotein]; (11Z)-docosenoyl-CoA(4-) + oxidized [electron-transfer flavoprotein] + H(+) = (2E,11Z)-docosadienoyl-CoA + reduced [electron-transfer flavoprotein]; (9Z)-eicosenoyl-CoA + oxidized [electron-transfer flavoprotein] + H(+) = (2E,9Z)-eicosadienoyl-CoA + reduced [electron-transfer flavoprotein]; (7Z)-octadecenoyl-CoA + oxidized [electron-transfer flavoprotein] + H(+) = (2E,7Z)-octadecadienoyl-CoA + reduced [electron-transfer flavoprotein]; (5Z)-hexadecenoyl-CoA + oxidized [electron-transfer flavoprotein] + H(+) = (2E,5Z)-hexadecadienoyl-CoA + reduced [electron-transfer flavoprotein]; (9Z,12Z)-octadecadienoyl-CoA + oxidized [electron-transfer flavoprotein] + H(+) = (2E,9Z,12Z)-octadecatrienoyl-CoA + reduced [electron-transfer flavoprotein]; (7Z,10Z)-hexadecadienoyl-CoA + oxidized [electron-transfer flavoprotein] + H(+) = (2E,7Z,10Z)-hexadecatrienoyl-CoA + reduced [electron-transfer flavoprotein]; (5Z,8Z)-tetradecadienoyl-CoA + oxidized [electron-transfer flavoprotein] + H(+) = (2E,5Z,8Z)-tetradecatrienoyl-CoA + reduced [electron-transfer flavoprotein]; (6Z)-dodecenoyl-CoA + oxidized [electron-transfer flavoprotein] + H(+) = (2E,6Z)-dodecadienoyl-CoA + reduced [electron-transfer flavoprotein]; (4Z)-decenoyl-CoA(4-) + oxidized [electron-transfer flavoprotein] + H(+) = (2E,4Z)-decadienoyl-CoA + reduced [electron-transfer flavoprotein]; (9Z,12Z,15Z)-octadecatrienoyl-CoA + oxidized [electron-transfer flavoprotein] + H(+) = (2E,9Z,12Z,15Z)-octadecatetraenoyl-CoA + reduced [electron-transfer flavoprotein]; (7Z,10Z,13Z)-hexadecatrienoyl-CoA + oxidized [electron-transfer flavoprotein] + H(+) = (2E,7Z,10Z,13Z)-hexadecatetraenoyl-CoA + reduced [electron-transfer flavoprotein]; (5Z,8Z,11Z)-tetradecatrienoyl-CoA + oxidized [electron-transfer flavoprotein] + H(+) = (2E,5Z,8Z,11Z)-tetradecatetraenoyl-CoA + reduced [electron-transfer flavoprotein]; (6Z,9Z)-dodecadienoyl-CoA + oxidized [electron-transfer flavoprotein] + H(+) = (2E,6Z,9Z)-dodecatrienoyl-CoA + reduced [electron-transfer flavoprotein]; (4Z,7Z)-decadienoyl-CoA + oxidized [electron-transfer flavoprotein] + H(+) = (2E,4Z,7Z)-decatrienoyl-CoA + reduced [electron-transfer flavoprotein]; (6Z,9Z,12Z)-octadecatrienoyl-CoA + oxidized [electron-transfer flavoprotein] + H(+) = (2E,6Z,9Z,12Z)-octadecatetraenoyl-CoA + reduced [electron-transfer flavoprotein]; (4Z,7Z,10Z)-hexadecatrienoyl-CoA + oxidized [electron-transfer flavoprotein] + H(+) = (2E,4Z,7Z,10Z)-hexadecatetraenoyl-CoA + reduced [electron-transfer flavoprotein]; (6Z,9Z,12Z,15Z)-octadecatetraenoyl-CoA + oxidized [electron-transfer flavoprotein] + H(+) = (2E,6Z,9Z,12Z,15Z)-octadecapentaenoyl-CoA + reduced [electron-transfer flavoprotein]; (4Z,7Z,10Z,13Z)-hexadecatetraenoyl-CoA + oxidized [electron-transfer flavoprotein] + H(+) = (2E,4Z,7Z,10Z,13Z)-hexadecapentaenoyl-CoA + reduced [electron-transfer flavoprotein]
- Probable medium-chain specific acyl-CoA dehydrogenase 2, mitochondrial (EC 1.3.8.7), 1 protein: a medium-chain 2,3-saturated fatty acyl-CoA + oxidized [electron-transfer flavoprotein] + H(+) = a medium-chain (2E)-enoyl-CoA + reduced [electron-transfer flavoprotein]
- Probable medium-chain specific acyl-CoA dehydrogenase 1, mitochondrial (EC 1.3.8.7), 1 protein: a medium-chain 2,3-saturated fatty acyl-CoA + oxidized [electron-transfer flavoprotein] + H(+) = a medium-chain (2E)-enoyl-CoA + reduced [electron-transfer flavoprotein]
- Very long-chain acyl-CoA dehydrogenase, mitochondrial (EC 1.3.8.9, 1.3.8.8), 1 protein: a long-chain 2,3-saturated fatty acyl-CoA + oxidized [electron-transfer flavoprotein] + H(+) = a long-chain (2E)-enoyl-CoA + reduced [electron-transfer flavoprotein]; a very-long-chain 2,3-saturated fatty acyl-CoA + oxidized [electron-transfer flavoprotein] + H(+) = a very-long-chain (2E)-enoyl-CoA + reduced [electron-transfer flavoprotein]; tetracosanoyl-CoA + oxidized [electron-transfer flavoprotein] + H(+) = (2E)-tetracosenoyl-CoA + reduced [electron-transfer flavoprotein]; docosanoyl-CoA + oxidized [electron-transfer flavoprotein] + H(+) = (2E)-docosenoyl-CoA + reduced [electron-transfer flavoprotein]; eicosanoyl-CoA + oxidized [electron-transfer flavoprotein] + H(+) = (2E)-eicosenoyl-CoA + reduced [electron-transfer flavoprotein]; octadecanoyl-CoA + oxidized [electron-transfer flavoprotein] + H(+) = (2E)-octadecenoyl-CoA + reduced [electron-transfer flavoprotein]; oxidized [electron-transfer flavoprotein] + hexadecanoyl-CoA + H(+) = (2E)-hexadecenoyl-CoA + reduced [electron-transfer flavoprotein]; tetradecanoyl-CoA + oxidized [electron-transfer flavoprotein] + H(+) = (2E)-tetradecenoyl-CoA + reduced [electron-transfer flavoprotein]; dodecanoyl-CoA + oxidized [electron-transfer flavoprotein] + H(+) = (2E)-dodecenoyl-CoA + reduced [electron-transfer flavoprotein]; (13Z)-docosenoyl-CoA + oxidized [electron-transfer flavoprotein] + H(+) = (2E,13Z)-docosadienoyl-CoA + reduced [electron-transfer flavoprotein]; (11Z)-eicosenoyl-CoA + oxidized [electron-transfer flavoprotein] + H(+) = (2E,11Z)-eicosadienoyl-CoA + reduced [electron-transfer flavoprotein]; oxidized [electron-transfer flavoprotein] + (9Z)-octadecenoyl-CoA + H(+) = (2E,9Z)-octadecadienoyl-CoA + reduced [electron-transfer flavoprotein]; (7Z)-hexadecenoyl-CoA + oxidized [electron-transfer flavoprotein] + H(+) = (2E,7Z)-hexadecadienoyl-CoA + reduced [electron-transfer flavoprotein]; (5Z)-tetradecenoyl-CoA + oxidized [electron-transfer flavoprotein] + H(+) = (2E,5Z)-tetradecadienoyl-CoA + reduced [electron-transfer flavoprotein]; (11Z)-octadecenoyl-CoA + oxidized [electron-transfer flavoprotein] + H(+) = (2E,11Z)-octadecadienoyl-CoA + reduced [electron-transfer flavoprotein]; (9Z)-hexadecenoyl-CoA + oxidized [electron-transfer flavoprotein] + H(+) = (2E,9Z)-hexadecadienoyl-CoA + reduced [electron-transfer flavoprotein]; (7Z)-tetradecenoyl-CoA + oxidized [electron-transfer flavoprotein] + H(+) = (2E,7Z)-tetradecadienoyl-CoA + reduced [electron-transfer flavoprotein]; (5Z)-dodecenoyl-CoA + oxidized [electron-transfer flavoprotein] + H(+) = (2E,5Z)-dodecadienoyl-CoA + reduced [electron-transfer flavoprotein]; (6Z)-hexadecenoyl-CoA + oxidized [electron-transfer flavoprotein] + H(+) = (2E,6Z)-hexadecadienoyl-CoA + reduced [electron-transfer flavoprotein]; (4Z)-tetradecenoyl-CoA + oxidized [electron-transfer flavoprotein] + H(+) = (2E,4Z)-tetradecadienoyl-CoA + reduced [electron-transfer flavoprotein]; (6Z)-octadecenoyl-CoA + oxidized [electron-transfer flavoprotein] + H(+) = (2E,6Z)-octadecadienoyl-CoA + reduced [electron-transfer flavoprotein]; (4Z)-hexadecenoyl-CoA + oxidized [electron-transfer flavoprotein] + H(+) = (2E,4Z)-hexadecadienoyl-CoA + reduced [electron-transfer flavoprotein]; (11Z)-docosenoyl-CoA(4-) + oxidized [electron-transfer flavoprotein] + H(+) = (2E,11Z)-docosadienoyl-CoA + reduced [electron-transfer flavoprotein]; (9Z)-eicosenoyl-CoA + oxidized [electron-transfer flavoprotein] + H(+) = (2E,9Z)-eicosadienoyl-CoA + reduced [electron-transfer flavoprotein]; (7Z)-octadecenoyl-CoA + oxidized [electron-transfer flavoprotein] + H(+) = (2E,7Z)-octadecadienoyl-CoA + reduced [electron-transfer flavoprotein]; (5Z)-hexadecenoyl-CoA + oxidized [electron-transfer flavoprotein] + H(+) = (2E,5Z)-hexadecadienoyl-CoA + reduced [electron-transfer flavoprotein]; (9Z,12Z)-octadecadienoyl-CoA + oxidized [electron-transfer flavoprotein] + H(+) = (2E,9Z,12Z)-octadecatrienoyl-CoA + reduced [electron-transfer flavoprotein]; (7Z,10Z)-hexadecadienoyl-CoA + oxidized [electron-transfer flavoprotein] + H(+) = (2E,7Z,10Z)-hexadecatrienoyl-CoA + reduced [electron-transfer flavoprotein]; (5Z,8Z)-tetradecadienoyl-CoA + oxidized [electron-transfer flavoprotein] + H(+) = (2E,5Z,8Z)-tetradecatrienoyl-CoA + reduced [electron-transfer flavoprotein]; (6Z)-dodecenoyl-CoA + oxidized [electron-transfer flavoprotein] + H(+) = (2E,6Z)-dodecadienoyl-CoA + reduced [electron-transfer flavoprotein]; (4Z)-decenoyl-CoA(4-) + oxidized [electron-transfer flavoprotein] + H(+) = (2E,4Z)-decadienoyl-CoA + reduced [electron-transfer flavoprotein]; (9Z,12Z,15Z)-octadecatrienoyl-CoA + oxidized [electron-transfer flavoprotein] + H(+) = (2E,9Z,12Z,15Z)-octadecatetraenoyl-CoA + reduced [electron-transfer flavoprotein]; (7Z,10Z,13Z)-hexadecatrienoyl-CoA + oxidized [electron-transfer flavoprotein] + H(+) = (2E,7Z,10Z,13Z)-hexadecatetraenoyl-CoA + reduced [electron-transfer flavoprotein]; (5Z,8Z,11Z)-tetradecatrienoyl-CoA + oxidized [electron-transfer flavoprotein] + H(+) = (2E,5Z,8Z,11Z)-tetradecatetraenoyl-CoA + reduced [electron-transfer flavoprotein]; (6Z,9Z)-dodecadienoyl-CoA + oxidized [electron-transfer flavoprotein] + H(+) = (2E,6Z,9Z)-dodecatrienoyl-CoA + reduced [electron-transfer flavoprotein]; (4Z,7Z)-decadienoyl-CoA + oxidized [electron-transfer flavoprotein] + H(+) = (2E,4Z,7Z)-decatrienoyl-CoA + reduced [electron-transfer flavoprotein]; (6Z,9Z,12Z)-octadecatrienoyl-CoA + oxidized [electron-transfer flavoprotein] + H(+) = (2E,6Z,9Z,12Z)-octadecatetraenoyl-CoA + reduced [electron-transfer flavoprotein]; (4Z,7Z,10Z)-hexadecatrienoyl-CoA + oxidized [electron-transfer flavoprotein] + H(+) = (2E,4Z,7Z,10Z)-hexadecatetraenoyl-CoA + reduced [electron-transfer flavoprotein]; (6Z,9Z,12Z,15Z)-octadecatetraenoyl-CoA + oxidized [electron-transfer flavoprotein] + H(+) = (2E,6Z,9Z,12Z,15Z)-octadecapentaenoyl-CoA + reduced [electron-transfer flavoprotein]; (4Z,7Z,10Z,13Z)-hexadecatetraenoyl-CoA + oxidized [electron-transfer flavoprotein] + H(+) = (2E,4Z,7Z,10Z,13Z)-hexadecapentaenoyl-CoA + reduced [electron-transfer flavoprotein]
- Probable medium-chain specific acyl-CoA dehydrogenase 10, mitochondrial (EC 1.3.8.7), 1 protein: a medium-chain 2,3-saturated fatty acyl-CoA + oxidized [electron-transfer flavoprotein] + H(+) = a medium-chain (2E)-enoyl-CoA + reduced [electron-transfer flavoprotein]
- Probable short/branched chain specific acyl-CoA dehydrogenase (EC 1.3.8.5), 1 protein: 2-methylbutanoyl-CoA + oxidized [electron-transfer flavoprotein] + H(+) = (2E)-2-methylbut-2-enoyl-CoA + reduced [electron-transfer flavoprotein]
